crotonyl alcohol
Homo sapiens, Comparative Toxicogenomics Database, MeSH C007153

Interactions in context:
- crotonyl alcohol inhibits the reaction [Acetylcholine promotes the reaction [[CHRNA2 protein binds to CHRNB4 protein] which results in increased transport of Barium]] (PMID 11821649)
